NAD de novo biosynthesis IV (anaerobic) in an organism that the file does not name
Subsystem of OptFlux repository model iCyp752, a genome-scale metabolic model of an organism that the file does not name. It holds 1 reaction and 1 gene.
The model file names no subsystems; reactions are grouped by the subsystem or pathway that their identifiers have in BiGG, VMH, KEGG or MetaCyc, so a group may be only a fragment of its pathway.

1. L-aspartate oxidase (rxn08168), EC 1.4.3.16
   L-Aspartate + Fumarate => H+ + Succinate + Iminoaspartate  (cytosol)
   Genes: PCC8801_0695